NRP1-VEGF(165/121) complex

Organism: Homo sapiens

Subunits
Neuropilin-1 (NRP1, UniProt O14786). The membrane-bound isoform 1 is a receptor involved in the development of the cardiovascular system, in angiogenesis, in the formation of certain neuronal circuits and in organogenesis outside the nervous system. It mediates the chemorepulsant activity of semaphorins. It binds to semaphorin 3A, The PLGF-2 isoform of PGF, The VEGF-165 isoform of VEGF and VEGF-B. Coexpression with KDR results in increased VEGF-165 binding to KDR as well as increased chemotaxis. It may regulate VEGF-induced angiogenesis.
Vascular endothelial growth factor A (VEGFA, UniProt P15692). Growth factor active in angiogenesis, vasculogenesis and endothelial cell growth. Induces endothelial cell proliferation, promotes cell migration, inhibits apoptosis and induces permeabilization of blood vessels. Binds to the FLT1/VEGFR1 and KDR/VEGFR2 receptors, heparan sulfate and heparin. NRP1/Neuropilin-1 binds isoforms VEGF-165 and VEGF-145. Isoform VEGF165B binds to KDR but does not activate downstream signaling pathways, does not activate angiogenesis and inhibits tumor growth